urease accessory protein UreE (ureE, PA4891)

Organism: Pseudomonas aeruginosa PAO1
Location: Cytoplasmic
General function: protein maturation, protein complex assembly, urea metabolic process, protein folding, enzyme active site formation
Specific function: zinc ion binding, nickel cation binding

Reactions
urea + 2 H+ + H2O => 2 ammonium + CO2

Gene Ontology
Component: cytoplasm
Function: zinc ion binding; nickel cation binding
Process: protein maturation; protein complex assembly; urea metabolic process; protein folding; enzyme active site formation